Pathway: riboflavin biosynthesis
Organism: Bordetella petrii (strain ATCC BAA-461 / DSM 12804 / CCUG 43448 / CIP 107267 / Se-1111R)

Class: Cofactor biosynthesis

Sub-pathway: riboflavin from 2-hydroxy-3-oxobutyl phosphate and 5-amino-6-(D-ribitylamino)uracil
Step 1 of 2: 6,7-dimethyl-8-ribityllumazine synthase, gene ribH (Bpet3957), UniProt A9I6G5, EC 2.5.1.78
  (2S)-2-hydroxy-3-oxobutyl phosphate + 5-amino-6-(D-ribitylamino)uracil = 6,7-dimethyl-8-(1-D-ribityl)lumazine + phosphate + 2 H2O + H(+) [RHEA:26152]
  Evidence for the pathway: by sequence model
